Organism: Streptococcus agalactiae serotype III (strain NEM316)

Member: D-alanine--D-alanine ligase, gene ddl (gbs0787), UniProt Q8E640, EC 6.3.2.4
  2 D-alanine + ATP = D-alanyl-D-alanine + ADP + phosphate + H(+) [RHEA:11224]
  Cofactors: Mg(2+), Mn(2+)
  Location: Cytoplasm
  Evidence for the pathway: by sequence model
Member: Phospho-N-acetylmuramoyl-pentapeptide-transferase, gene mraY (gbs0278), UniProt Q8E779, EC 2.7.8.13
  UDP-N-acetyl-alpha-D-muramoyl-L-alanyl-gamma-D-glutamyl-L-lysyl-D-alanyl-D-alanine + di-trans,octa-cis-undecaprenyl phosphate = Mur2Ac(oyl-L-Ala-gamma-D-Glu-L-Lys-D-Ala-D-Ala)-di-trans,octa-cis-undecaprenyl diphosphate + UMP [RHEA:21920]
  Cofactors: Mg(2+)
  Location: Cell membrane; Multi-pass membrane protein
  Function: Catalyzes the initial step of the lipid cycle reactions in the biosynthesis of the cell wall peptidoglycan: transfers peptidoglycan precursor phospho-MurNAc-pentapeptide from UDP-MurNAc-pentapeptide onto the lipid carrier undecaprenyl phosphate, yielding undecaprenyl-pyrophosphoryl-MurNAc-pentapeptide, known as lipid I.
  Evidence for the pathway: by sequence model
Member: UDP-N-acetylglucosamine 1-carboxyvinyltransferase 1, gene murA1 (gbs0861), UniProt Q8E5W8, EC 2.5.1.7
  phosphoenolpyruvate + UDP-N-acetyl-alpha-D-glucosamine = UDP-N-acetyl-3-O-(1-carboxyvinyl)-alpha-D-glucosamine + phosphate [RHEA:18681]
  Location: Cytoplasm
  Function: Cell wall formation. Adds enolpyruvyl to UDP-N-acetylglucosamine.
  Evidence for the pathway: by sequence model
Member: UDP-N-acetylglucosamine 1-carboxyvinyltransferase 2, gene murA2 (gbs0883), UniProt Q8E5U6, EC 2.5.1.7
  phosphoenolpyruvate + UDP-N-acetyl-alpha-D-glucosamine = UDP-N-acetyl-3-O-(1-carboxyvinyl)-alpha-D-glucosamine + phosphate [RHEA:18681]
  Location: Cytoplasm
  Function: Cell wall formation. Adds enolpyruvyl to UDP-N-acetylglucosamine.
  Evidence for the pathway: by sequence model
Member: UDP-N-acetylenolpyruvoylglucosamine reductase, gene murB (gbs1179), UniProt P65464, EC 1.3.1.98
  UDP-N-acetyl-alpha-D-muramate + NADP(+) = UDP-N-acetyl-3-O-(1-carboxyvinyl)-alpha-D-glucosamine + NADPH + H(+) [RHEA:12248]
  Cofactors: FAD
  Location: Cytoplasm
  Function: Cell wall formation.
  Evidence for the pathway: by sequence model
Member: UDP-N-acetylmuramate--L-alanine ligase, gene murC (gbs1664), UniProt Q8E3U2, EC 6.3.2.8
  UDP-N-acetyl-alpha-D-muramate + L-alanine + ATP = UDP-N-acetyl-alpha-D-muramoyl-L-alanine + ADP + phosphate + H(+) [RHEA:23372]
  Location: Cytoplasm
  Evidence for the pathway: by sequence model
Member: UDP-N-acetylmuramoylalanine--D-glutamate ligase, gene murD (gbs0522), UniProt Q8E6P1, EC 6.3.2.9
  UDP-N-acetyl-alpha-D-muramoyl-L-alanine + D-glutamate + ATP = UDP-N-acetyl-alpha-D-muramoyl-L-alanyl-D-glutamate + ADP + phosphate + H(+) [RHEA:16429]
  Location: Cytoplasm
  Evidence for the pathway: by sequence model
Member: UDP-N-acetylmuramoyl-L-alanyl-D-glutamate--L-lysine ligase, gene murE (gbs1461), UniProt Q8E4E0, EC 6.3.2.7
  UDP-N-acetyl-alpha-D-muramoyl-L-alanyl-D-glutamate + L-lysine + ATP = UDP-N-acetyl-alpha-D-muramoyl-L-alanyl-gamma-D-glutamyl-L-lysine + ADP + phosphate + H(+) [RHEA:17969]
  Location: Cytoplasm
  Evidence for the pathway: by sequence model
Member: UDP-N-acetylglucosamine--N-acetylmuramyl-(pentapeptide) pyrophosphoryl-undecaprenol N-acetylglucosamine transferase, gene murG (gbs0523), UniProt Q8E6P0, EC 2.4.1.227
  Mur2Ac(oyl-L-Ala-gamma-D-Glu-L-Lys-D-Ala-D-Ala)-di-trans,octa-cis-undecaprenyl diphosphate + UDP-N-acetyl-alpha-D-glucosamine = beta-D-GlcNAc-(1->4)-Mur2Ac(oyl-L-Ala-gamma-D-Glu-L-Lys-D-Ala-D-Ala)-di-trans,octa-cis-undecaprenyl diphosphate + UDP + H(+) [RHEA:23192]
  Location: Cell membrane; Peripheral membrane protein; Cytoplasmic side
  Evidence for the pathway: by sequence model
Member: Glutamate racemase, gene murI (gbs1649), UniProt Q8E3V7, EC 5.1.1.3
  L-glutamate = D-glutamate [RHEA:12813]
  Function: Provides the (R)-glutamate required for cell wall biosynthesis.
  Evidence for the pathway: by sequence model

Pathway: peptidoglycan biosynthesis (cell wall biogenesis) in Streptococcus agalactiae serotype III (strain NEM316).
